Pathway figure: Distribution of root-specific differentially expressed genes between EV and SPL13RNAi plants
Paper: Transcriptome-IPMS analysis reveals a tissue-dependent miR156/SPL13 regulatory mechanism in alfalfa drought tolerance. Biruk A. Feyissa, et al. BMC Genomics. 2020;21:721. PMC7574311, F5
Candidate Homo sapiens genes, from OCR of the figure and alias matching: TNFSF14, NR4A3, NBL1, PFDN4, THRA, THRB, SLTM, AKR1B10, TYR, TYRP1, PHEX

Caption: Distribution of root-specific differentially expressed genes between EV and SPL13RNAi plants. Summary of differentially affected metabolites and pathways between drought stressed EV and SPL13RNAi root tissues. Transcript fold changes are provided in log 2 with red and blue colours representing increased and decreased transcript levels relative to EV. Minor CHO corresponds to minor charbohydrate; TCA, Tricarboxylic acid cycle; OPP, oxidative pentose phosphate pathway. N = 3 biological replicates for each genotype and treatment conditions
